MNXR109476: (1S,3R,4S)-3,4-dihydroxycyclohexane-1-carboxylate:NAD+ 3-oxidoreductase

Reaction: NADH + H(+) + (1S,4S)-4-hydroxy-3-oxocyclohexane-1-carboxylate = (1S,3R,4S)-3,4-dihydroxycyclohexane-1-carboxylate + NAD(+)
Mass and charge balanced.
Compounds:
- NADH (MNXM10; chebi:57945), C21H27N7O14P2, charge -2, SMILES NC(=O)C1=CN([C@@H]2O[C@H](COP(=O)([O-])OP(=O)([O-])OC[C@H]3O[C@@H](N4C=NC5=C4N=CN=C5N)[C@H](O)[C@@H]3O)[C@@H](O)[C@H]2O)C=CC1
- H(+) (MNXM1; mnx:PROTON), H, charge 1, SMILES [H+]
- (1S,4S)-4-hydroxy-3-oxocyclohexane-1-carboxylate (MNXM3737; chebi:57414), C7H9O4, charge -1, SMILES O=C([O-])[C@H]1CC[C@H](O)C(=O)C1
- (1S,3R,4S)-3,4-dihydroxycyclohexane-1-carboxylate (MNXM3736; chebi:57413), C7H11O4, charge -1, SMILES O=C([O-])[C@H]1CC[C@H](O)[C@H](O)C1
- NAD(+) (MNXM8; chebi:57540), C21H26N7O14P2, charge -1, SMILES NC(=O)C1=CC=C[N+]([C@@H]2O[C@H](COP(=O)([O-])OP(=O)([O-])OC[C@H]3O[C@@H](N4C=NC5=C4N=CN=C5N)[C@H](O)[C@@H]3O)[C@@H](O)[C@H]2O)=C1
EC numbers: 1.1.1.166 (hydroxycyclohexanecarboxylate dehydrogenase)

The same reaction in each source database:
- KEGG R05315 ((1S,3R,4S)-3,4-dihydroxycyclohexane-1-carboxylate:NAD+ 3-oxidoreductase): (1S,3R,4S)-3,4-Dihydroxycyclohexane-1-carboxylate + NAD+ <=> (1S,4S)-4-Hydroxy-3-oxocyclohexane-1-carboxylate + NADH + H+
- MetaCyc 1.1.1.166-RXN: NAD+ + (1S,3R,4S)-3,4-dihydroxycyclohexane-1-carboxylate = H+ + NADH + (1S,4S)-4-hydroxy-3-oxocyclohexane-1-carboxylate
- Rhea 10516: (1S,3R,4S)-3,4-dihydroxycyclohexane-1-carboxylate + NAD(+) = (1S,4S)-4-hydroxy-3-oxocyclohexane-1-carboxylate + NADH + H(+)
- ModelSEED rxn03626 ((1S,3R,4S)-3,4-Dihydroxycyclohexane-1-carboxylate:NAD+ 3-oxidoreductase; (-)t-3,t-4-dihydroxycyclohexane-c-1-carboxylate-NAD+ oxidoreductase; (1S,3R,4S)-3,4-Dihydroxycyclohexane-1-carboxylate:NAD+; (1S,3R,4S)-3,4-dihydroxycyclohexane-1-carboxylate:NAD+ 3-oxidoreductase; 3-oxidoreductase; R05315; dihydroxycyclohexanecarboxylate dehydrogenase; hydroxycyclohexanecarboxylate dehydrogenase): NAD + (1S,3R,4S)-3,4-Dihydroxycyclohexane-1-carboxylate = NADH + H+ + (1S,4S)-4-Hydroxy-3-oxocyclohexane-1-carboxylate
